Organism: Salmonella choleraesuis (strain SC-B67)

Sub-pathway: L-leucine from 3-methyl-2-oxobutanoate
Step 1 of 4: 2-isopropylmalate synthase, gene leuA (SCH_0109), UniProt Q57TE6, EC 2.3.3.13
  3-methyl-2-oxobutanoate + acetyl-CoA + H2O = (2S)-2-isopropylmalate + CoA + H(+) [RHEA:21524]
  Cofactors: Mn(2+)
  Location: Cytoplasm
  Function: Catalyzes the condensation of the acetyl group of acetyl-CoA with 3-methyl-2-oxobutanoate (2-ketoisovalerate) to form 3-carboxy-3-hydroxy-4-methylpentanoate (2-isopropylmalate).
  Evidence for the pathway: by sequence model
Step 2 of 4: 3-isopropylmalate dehydratase large subunit 1, gene leuC1 (SCH_0107), UniProt Q57TE8, EC 4.2.1.33
  (2R,3S)-3-isopropylmalate = (2S)-2-isopropylmalate [RHEA:32287]
  Cofactors: [4Fe-4S] cluster
  Evidence for the pathway: by sequence model
Step 2 of 4: 3-isopropylmalate dehydratase large subunit 2, gene leuC2 (SCH_0374), UniProt Q57SN1, EC 4.2.1.33
  (2R,3S)-3-isopropylmalate = (2S)-2-isopropylmalate [RHEA:32287]
  Cofactors: [4Fe-4S] cluster
  Function: Catalyzes the isomerization between 2-isopropylmalate and 3-isopropylmalate, via the formation of 2-isopropylmaleate.
  Evidence for the pathway: by sequence model
Step 2 of 4: 3-isopropylmalate dehydratase small subunit 1, gene leuD1 (SCH_0106), UniProt Q57TE9, EC 4.2.1.33
  (2R,3S)-3-isopropylmalate = (2S)-2-isopropylmalate [RHEA:32287]
  Evidence for the pathway: by sequence model
Step 2 of 4: 3-isopropylmalate dehydratase small subunit 2, gene leuD2 (SCH_0375), UniProt Q57SN0, EC 4.2.1.33
  (2R,3S)-3-isopropylmalate = (2S)-2-isopropylmalate [RHEA:32287]
  Function: Catalyzes the isomerization between 2-isopropylmalate and 3-isopropylmalate, via the formation of 2-isopropylmaleate.
  Evidence for the pathway: by sequence model
Step 3 of 4: 3-isopropylmalate dehydrogenase, gene leuB (SCH_0108), UniProt Q57TE7, EC 1.1.1.85
  (2R,3S)-3-isopropylmalate + NAD(+) = 4-methyl-2-oxopentanoate + CO2 + NADH [RHEA:32271]
  Cofactors: Mg(2+), Mn(2+)
  Location: Cytoplasm
  Evidence for the pathway: by sequence model

Pathway: L-leucine biosynthesis (amino-acid biosynthesis) in Salmonella choleraesuis (strain SC-B67).
